MNXR166999: reaction in the MetaNetX namespace

Reaction: an N-acylsphinganine (MNXM1364529) + CoA (MNXM727276) = a fatty acyl-CoA (MNXM1371183) + sphinganine (MNXM733692)
Not balanced or not checked.
Compounds:
- an N-acylsphinganine (MNXM1364529; chebi:31488), C19H38NO3*, charge 0, SMILES [*]C(=O)N[C@@H](CO)[C@H](O)CCCCCCCCCCCCCCC
- CoA (MNXM727276; chebi:57287), C21H32N7O16P3S, charge -4, SMILES CC(C)(COP(=O)([O-])OP(=O)([O-])OC[C@H]1O[C@@H](N2C=NC3=C2N=CN=C3N)[C@H](O)[C@@H]1OP(=O)([O-])[O-])[C@@H](O)C(=O)NCCC(=O)NCCS
- a fatty acyl-CoA (MNXM1371183; chebi:77636), C22H31N7O17P3S*, charge -4, SMILES [*]C(=O)SCCNC(=O)CCNC(=O)[C@H](O)C(C)(C)COP(=O)([O-])OP(=O)([O-])OC[C@H]1O[C@@H](N2C=NC3=C2N=CN=C3N)[C@H](O)[C@@H]1OP(=O)([O-])[O-]
- sphinganine (MNXM733692; chebi:57817), C18H40NO2, charge 1, SMILES CCCCCCCCCCCCCCC[C@@H](O)[C@@H]([NH3+])CO

The same reaction in each source database:
- Rhea 34735: sphinganine + a fatty acyl-CoA = an N-acylsphinganine + CoA + H(+)
